Pisd: innate immunity interactions
Curated in InnateDB. Organism: Mus musculus.

- Foxa1 physically associates with Pisd promoter (physical association; Pisd DNA). chromatin immunoprecipitation assay, hepatoma cell line, PMID 14521963